PRPP biosynthesis
Source: HumanCyc, through Pathway Commons. Organism: Homo sapiens.
Genes (3): PRPS1, PRPS1L1, PRPS2
Small molecules (3): 5-O-phosphonato-alpha-D-ribofuranosyl diphosphate(5-); D-Ribose 5-phosphate; adenosine 5'-monophosphate(2-)
The pairs below are inferred automatically from reactions and complexes. Any citations are for those, not for the pair itself.

Binary relations derived from the pathway's reactions:
- D-Ribose 5-phosphate is consumed under control of PRPS1L1; PRPS1, PRPS2 [PMID 8253776].
- D-Ribose 5-phosphate is used to produce 5-O-phosphonato-alpha-D-ribofuranosyl diphosphate(5-), adenosine 5'-monophosphate(2-).
- Each of PRPS1, PRPS2 controls production of 5-O-phosphonato-alpha-D-ribofuranosyl diphosphate(5-), adenosine 5'-monophosphate(2-) [PMID 4328836, 8253776].
- PRPS1L1 controls production of 5-O-phosphonato-alpha-D-ribofuranosyl diphosphate(5-), adenosine 5'-monophosphate(2-) [PMID 4328836].